Mir669a-8 (MGI:MGI:4834288)
Organism: Mus musculus
Type: Gene Ontology causal activity model

Annotated activities:
- Mir669a-8 acts causally upstream of or within negative regulation of skeletal muscle cell differentiation [direct assay: PMID 21708977]